Pathway figure: Daphnetin Preconditioning Decreases Cardiac Injury and Susceptibility to Ventricular Arrhythmia following Ischaemia-Reperfusion through the TLR4/MyD88/NF-Κb Signalling Pathway
Paper: Daphnetin Preconditioning Decreases Cardiac Injury and Susceptibility to Ventricular Arrhythmia following Ischaemia-Reperfusion through the TLR4/MyD88/NF-Κb Signalling Pathway. Fan Yang, et al. Pharmacology. 2021 Jul;106(7-8):369-383. PMC8315677, F12
Automatic matches of the figure's words to Mus musculus gene names (unchecked): us, Myd88, Tlr4

Caption: Schematic diagram of the protective mechanism of DAP against I/R injury and ventricular arrhythmia. DAP, daphnetin; I/R, ischaemia/reperfusion.
